Organism: Albidiferax ferrireducens (strain ATCC BAA-621 / DSM 15236 / T118) (Rhodoferax ferrireducens)

Member: Glycerol-3-phosphate dehydrogenase [NAD(P)+], gene gpsA (Rfer_1313), UniProt Q21YV6, EC 1.1.1.94
  dihydroxyacetone phosphate + NADH + H(+) => sn-glycerol 3-phosphate + NAD(+) [RHEA:11092]
  dihydroxyacetone phosphate + NADPH + H(+) => sn-glycerol 3-phosphate + NADP(+) [RHEA:11096]
  Location: Cytoplasm
  Evidence for the pathway: by sequence model

Pathway: glycerophospholipid metabolism (membrane lipid metabolism) in Albidiferax ferrireducens (strain ATCC BAA-621 / DSM 15236 / T118) (Rhodoferax ferrireducens).
